MNXR167813: reaction in the MetaNetX namespace

Reaction: (5Z,8Z,11Z,14Z)-eicosatetraenoate (MNXM1107770) + H(+) (MNXM1) + 1-octadecanoyl-sn-glycero-3-phosphate (MNXM734212) = 1-octadecanoyl-2-(5Z,8Z,11Z,14Z-eicosatetraenoyl)-sn-glycero-3-phosphate (MNXM66646) + H2O (WATER)
Mass and charge balanced.
Compounds:
- (5Z,8Z,11Z,14Z)-eicosatetraenoate (MNXM1107770; chebi:32395), C20H31O2, charge -1, SMILES CCCCC/C=C\C/C=C\C/C=C\C/C=C\CCCC(=O)[O-]
- H(+) (MNXM1; mnx:PROTON), H, charge 1, SMILES [H+]
- 1-octadecanoyl-sn-glycero-3-phosphate (MNXM734212; chebi:74565), C21H41O7P, charge -2, SMILES CCCCCCCCCCCCCCCCCC(=O)OC[C@@H](O)COP(=O)([O-])[O-]
- 1-octadecanoyl-2-(5Z,8Z,11Z,14Z-eicosatetraenoyl)-sn-glycero-3-phosphate (MNXM66646; chebi:77091), C41H71O8P, charge -2, SMILES CCCCC/C=C\C/C=C\C/C=C\C/C=C\CCCC(=O)O[C@H](COC(=O)CCCCCCCCCCCCCCCCC)COP(=O)([O-])[O-]
- H2O (WATER; mnx:WATER), H2O, charge 0, SMILES [H]O[H]

The same reaction in each source database:
- Rhea 40451: 1-octadecanoyl-2-(5Z,8Z,11Z,14Z-eicosatetraenoyl)-sn-glycero-3-phosphate + H2O = 1-octadecanoyl-sn-glycero-3-phosphate + (5Z,8Z,11Z,14Z)-eicosatetraenoate + H(+)
